Reaction: (2E)-geranyl diphosphate + 7 isopentenyl diphosphate = 7 diphosphate + all-trans-nonaprenyl diphosphate
Mass and charge balanced.

The same reaction in each source database:
- KEGG: Geranyl diphosphate + 7 Isopentenyl diphosphate <=> all-trans-Nonaprenyl diphosphate + 7 Diphosphate
- MetaCyc: geranyl diphosphate + 7 3-methylbut-3-en-1-yl diphosphate => all-trans-nonaprenyl diphosphate + 7 diphosphate
- Rhea: 7 isopentenyl diphosphate + (2E)-geranyl diphosphate = all-trans-nonaprenyl diphosphate + 7 diphosphate
- ModelSEED: 7 Isopentenyldiphosphate + Geranyldiphosphate = 7 PPi + 7 H+ + Solanesyl diphosphate

Names: geranyl-diphosphate:isopentenyl-diphosphate transtransferase (adding 7 isopentenyl units); All-trans-nonaprenyl-diphosphate synthase; OsSPS2; R09250; SPP synthase (ambiguous); SPP-synthase (ambiguous); SolPP synthase (ambiguous); Solanesyl-diphosphate synthase; all-trans-nonaprenyl-diphosphate synthase [geranyl-diphosphate specific]; geranyl-diphosphate all-trans-nonaprenyl-diphosphate synthase; nonaprenyl diphosphate synthase (ambiguous); solanesyl diphosphate synthase (ambiguous); solanesyl-diphosphate synthase (ambiguous); TRANS-OCTAPRENYLTRANSTRANSFERASE-RXN.d; TRANS-OCTAPRENYLTRANSTRANSFERASE-RXN.r
EC numbers: 2.5.1.84 (all-trans-nonaprenyl-diphosphate synthase [geranyl-diphosphate specific])
Source identifiers: KEGG R09250, MetaCyc TRANS-OCTAPRENYLTRANSTRANSFERASE-RXN, Rhea 27563, ModelSEED rxn16110, ModelSEED rxn29020, ModelSEED rxn29021
MetaNetX MNXR112685
